# Dinobuton
KEGG compound C18721

Properties
- Formula: C14H18N2O7
- Exact mass: 326.1114
- Mol weight: 326.3019

Classification
- Pesticides > Pesticides > Fungicides > Others

Cross-references
- CAS: 973-21-7
- PubChem: 124489395
- ChEBI: 81914
